Curated chemical-gene interactions, Comparative Toxicogenomics Database (part 19 of 20)
Organism: Homo sapiens

- the compound promotes the reaction [RORA protein binds to TREML1 gene] (PMID 28238834)
- the compound promotes the reaction [RORA protein binds to TREX1 gene] (PMID 28238834)
- the compound promotes the reaction [RORA protein binds to TRGC1 gene] (PMID 28238834)
- the compound promotes the reaction [RORA protein binds to TRGV9 gene] (PMID 28238834)
- the compound promotes the reaction [RORA protein binds to TRHR gene] (PMID 28238834)
- the compound promotes the reaction [RORA protein binds to TRIB2 gene] (PMID 28238834)
- the compound promotes the reaction [RORA protein binds to TRIM10 gene] (PMID 28238834)
- the compound promotes the reaction [RORA protein binds to TRIM13 gene] (PMID 28238834)
- the compound promotes the reaction [RORA protein binds to TRIM14 gene] (PMID 28238834)
- the compound promotes the reaction [RORA protein binds to TRIM15 gene] (PMID 28238834)
- the compound promotes the reaction [RORA protein binds to TRIM24 gene] (PMID 28238834)
- the compound promotes the reaction [RORA protein binds to TRIM27 gene] (PMID 28238834)
- the compound promotes the reaction [RORA protein binds to TRIM29 gene] (PMID 28238834)
- the compound promotes the reaction [RORA protein binds to TRIM31 gene] (PMID 28238834)
- the compound promotes the reaction [RORA protein binds to TRIM34 gene] (PMID 28238834)
- the compound promotes the reaction [RORA protein binds to TRIM36 gene] (PMID 28238834)
- the compound promotes the reaction [RORA protein binds to TRIM3 gene] (PMID 28238834)
- the compound promotes the reaction [RORA protein binds to TRIM40 gene] (PMID 28238834)
- the compound promotes the reaction [RORA protein binds to TRIM42 gene] (PMID 28238834)
- the compound promotes the reaction [RORA protein binds to TRIM43 gene] (PMID 28238834)
- the compound promotes the reaction [RORA protein binds to TRIM49 gene] (PMID 28238834)
- the compound promotes the reaction [RORA protein binds to TRIM4 gene] (PMID 28238834)
- the compound promotes the reaction [RORA protein binds to TRIM54 gene] (PMID 28238834)
- the compound promotes the reaction [RORA protein binds to TRIM59 gene] (PMID 28238834)
- the compound promotes the reaction [RORA protein binds to TRIM62 gene] (PMID 28238834)
- the compound promotes the reaction [RORA protein binds to TRIM64 gene] (PMID 28238834)
- the compound promotes the reaction [RORA protein binds to TRIM69 gene] (PMID 28238834)
- the compound promotes the reaction [RORA protein binds to TRIM6 gene] (PMID 28238834)
- the compound promotes the reaction [RORA protein binds to TRIM6-TRIM34 gene] (PMID 28238834)
- the compound promotes the reaction [RORA protein binds to TRIM9 gene] (PMID 28238834)
- the compound promotes the reaction [RORA protein binds to TRIO gene] (PMID 28238834)
- the compound promotes the reaction [RORA protein binds to TRIT1 gene] (PMID 28238834)
- the compound promotes the reaction [RORA protein binds to TRMT10B gene] (PMID 28238834)
- the compound promotes the reaction [RORA protein binds to TRMT112 gene] (PMID 28238834)
- the compound promotes the reaction [RORA protein binds to TRMT13 gene] (PMID 28238834)
- the compound promotes the reaction [RORA protein binds to TRMU gene] (PMID 28238834)
- the compound promotes the reaction [RORA protein binds to TRNAU1AP gene] (PMID 28238834)
- the compound promotes the reaction [RORA protein binds to TRPA1 gene] (PMID 28238834)
- the compound promotes the reaction [RORA protein binds to TRPC3 gene] (PMID 28238834)
- the compound promotes the reaction [RORA protein binds to TRPC4AP gene] (PMID 28238834)
- the compound promotes the reaction [RORA protein binds to TRPC5 gene] (PMID 28238834)
- the compound promotes the reaction [RORA protein binds to TRPC7 gene] (PMID 28238834)
- the compound promotes the reaction [RORA protein binds to TRPM1 gene] (PMID 28238834)
- the compound promotes the reaction [RORA protein binds to TRPM3 gene] (PMID 28238834)
- the compound promotes the reaction [RORA protein binds to TRPM6 gene] (PMID 28238834)
- the compound promotes the reaction [RORA protein binds to TRPM8 gene] (PMID 28238834)
- the compound promotes the reaction [RORA protein binds to TRPV6 gene] (PMID 28238834)
- the compound promotes the reaction [RORA protein binds to TRRAP gene] (PMID 28238834)
- the compound promotes the reaction [RORA protein binds to TSC1 gene] (PMID 28238834)
- the compound promotes the reaction [RORA protein binds to TSC22D3 gene] (PMID 28238834)
- the compound promotes the reaction [RORA protein binds to TSEN54 gene] (PMID 28238834)
- the compound promotes the reaction [RORA protein binds to TSFM gene] (PMID 28238834)
- the compound promotes the reaction [RORA protein binds to TSGA13 gene] (PMID 28238834)
- the compound promotes the reaction [RORA protein binds to TSHZ1 gene] (PMID 28238834)
- the compound promotes the reaction [RORA protein binds to TSHZ3 gene] (PMID 28238834)
- the compound promotes the reaction [RORA protein binds to TSKU gene] (PMID 28238834)
- the compound promotes the reaction [RORA protein binds to TSLP gene] (PMID 28238834)
- the compound promotes the reaction [RORA protein binds to TSNARE1 gene] (PMID 28238834)
- the compound promotes the reaction [RORA protein binds to TSNAXIP1 gene] (PMID 28238834)
- the compound promotes the reaction [RORA protein binds to TSN gene] (PMID 28238834)
- the compound promotes the reaction [RORA protein binds to TSPAN10 gene] (PMID 28238834)
- the compound promotes the reaction [RORA protein binds to TSPAN11 gene] (PMID 28238834)
- the compound promotes the reaction [RORA protein binds to TSPAN14 gene] (PMID 28238834)
- the compound promotes the reaction [RORA protein binds to TSPAN16 gene] (PMID 28238834)
- the compound promotes the reaction [RORA protein binds to TSPAN18 gene] (PMID 28238834)
- the compound promotes the reaction [RORA protein binds to TSPAN31 gene] (PMID 28238834)
- the compound promotes the reaction [RORA protein binds to TSPAN3 gene] (PMID 28238834)
- the compound promotes the reaction [RORA protein binds to TSPAN5 gene] (PMID 28238834)
- the compound promotes the reaction [RORA protein binds to TSPAN6 gene] (PMID 28238834)
- the compound promotes the reaction [RORA protein binds to TSPAN8 gene] (PMID 28238834)
- the compound promotes the reaction [RORA protein binds to TSPAN9 gene] (PMID 28238834)
- the compound promotes the reaction [RORA protein binds to TSPYL1 gene] (PMID 28238834)
- the compound promotes the reaction [RORA protein binds to TSPYL5 gene] (PMID 28238834)
- the compound promotes the reaction [RORA protein binds to TSSK2 gene] (PMID 28238834)
- the compound promotes the reaction [RORA protein binds to TTBK2 gene] (PMID 28238834)
- the compound promotes the reaction [RORA protein binds to TTC13 gene] (PMID 28238834)
- the compound promotes the reaction [RORA protein binds to TTC17 gene] (PMID 28238834)
- the compound promotes the reaction [RORA protein binds to TTC3 gene] (PMID 28238834)
- the compound promotes the reaction [RORA protein binds to TTC4 gene] (PMID 28238834)
- the compound promotes the reaction [RORA protein binds to TTC5 gene] (PMID 28238834)
- the compound promotes the reaction [RORA protein binds to TTC6 gene] (PMID 28238834)
- the compound promotes the reaction [RORA protein binds to TTC8 gene] (PMID 28238834)
- the compound promotes the reaction [RORA protein binds to TTC9B gene] (PMID 28238834)
- the compound promotes the reaction [RORA protein binds to TTF2 gene] (PMID 28238834)
- the compound promotes the reaction [RORA protein binds to TTLL11 gene] (PMID 28238834)
- the compound promotes the reaction [RORA protein binds to TTLL2 gene] (PMID 28238834)
- the compound promotes the reaction [RORA protein binds to TTLL5 gene] (PMID 28238834)
- the compound promotes the reaction [RORA protein binds to TTLL7 gene] (PMID 28238834)
- the compound promotes the reaction [RORA protein binds to TTLL9 gene] (PMID 28238834)
- the compound promotes the reaction [RORA protein binds to TTN gene] (PMID 28238834)
- the compound promotes the reaction [RORA protein binds to TTPA gene] (PMID 28238834)
- the compound promotes the reaction [RORA protein binds to TTR gene] (PMID 28238834)
- the compound promotes the reaction [RORA protein binds to TTTY12 gene] (PMID 28238834)
- the compound promotes the reaction [RORA protein binds to TTTY6 gene] (PMID 28238834)
- the compound promotes the reaction [RORA protein binds to TTTY8 gene] (PMID 28238834)
- the compound promotes the reaction [RORA protein binds to TTYH2 gene] (PMID 28238834)
- the compound promotes the reaction [RORA protein binds to TUBA3D gene] (PMID 28238834)
- the compound promotes the reaction [RORA protein binds to TUBB3 gene] (PMID 28238834)
- the compound promotes the reaction [RORA protein binds to TUBB6 gene] (PMID 28238834)
- the compound promotes the reaction [RORA protein binds to TUBE1 gene] (PMID 28238834)
- the compound promotes the reaction [RORA protein binds to TUBGCP3 gene] (PMID 28238834)
- the compound promotes the reaction [RORA protein binds to TUBGCP4 gene] (PMID 28238834)
- the compound promotes the reaction [RORA protein binds to TUB gene] (PMID 28238834)
- the compound promotes the reaction [RORA protein binds to TULP4 gene] (PMID 28238834)
- the compound promotes the reaction [RORA protein binds to TUT1 gene] (PMID 28238834)
- the compound promotes the reaction [RORA protein binds to TUT4 gene] (PMID 28238834)
- the compound promotes the reaction [RORA protein binds to TVP23B gene] (PMID 28238834)
- the compound promotes the reaction [RORA protein binds to TVP23C gene] (PMID 28238834)
- the compound promotes the reaction [RORA protein binds to TWIST1 gene] (PMID 28238834)
- the compound promotes the reaction [RORA protein binds to TWIST2 gene] (PMID 28238834)
- the compound promotes the reaction [RORA protein binds to TWISTNB gene] (PMID 28238834)
- the compound promotes the reaction [RORA protein binds to TWNK gene] (PMID 28238834)
- the compound promotes the reaction [RORA protein binds to TXK gene] (PMID 28238834)
- the compound promotes the reaction [RORA protein binds to TXLNB gene] (PMID 28238834)
- the compound promotes the reaction [RORA protein binds to TXN2 gene] (PMID 28238834)
- the compound promotes the reaction [RORA protein binds to TXNDC11 gene] (PMID 28238834)
- the compound promotes the reaction [RORA protein binds to TXNDC2 gene] (PMID 28238834)
- the compound promotes the reaction [RORA protein binds to TXNDC5 gene] (PMID 28238834)
- the compound promotes the reaction [RORA protein binds to TXNDC9 gene] (PMID 28238834)
- the compound promotes the reaction [RORA protein binds to TXNIP gene] (PMID 28238834)
- the compound promotes the reaction [RORA protein binds to TXNL4B gene] (PMID 28238834)
- the compound promotes the reaction [RORA protein binds to TXNRD3 gene] (PMID 28238834)
- the compound promotes the reaction [RORA protein binds to TYRP1 gene] (PMID 28238834)
- the compound promotes the reaction [RORA protein binds to TYW1 gene] (PMID 28238834)
- the compound promotes the reaction [RORA protein binds to U2AF1L4 gene] (PMID 28238834)
- the compound promotes the reaction [RORA protein binds to U2AF2 gene] (PMID 28238834)
- the compound promotes the reaction [RORA protein binds to UACA gene] (PMID 28238834)
- the compound promotes the reaction [RORA protein binds to UAP1 gene] (PMID 28238834)
- the compound promotes the reaction [RORA protein binds to UBA1 gene] (PMID 28238834)
- the compound promotes the reaction [RORA protein binds to UBASH3B gene] (PMID 28238834)
- the compound promotes the reaction [RORA protein binds to UBD gene] (PMID 28238834)
- the compound promotes the reaction [RORA protein binds to UBE2A gene] (PMID 28238834)
- the compound promotes the reaction [RORA protein binds to UBE2D1 gene] (PMID 28238834)
- the compound promotes the reaction [RORA protein binds to UBE2D4 gene] (PMID 28238834)
- the compound promotes the reaction [RORA protein binds to UBE2E3 gene] (PMID 28238834)
- the compound promotes the reaction [RORA protein binds to UBE2G2 gene] (PMID 28238834)
- the compound promotes the reaction [RORA protein binds to UBE2I gene] (PMID 28238834)
- the compound promotes the reaction [RORA protein binds to UBE2L3 gene] (PMID 28238834)
- the compound promotes the reaction [RORA protein binds to UBE2L6 gene] (PMID 28238834)
- the compound promotes the reaction [RORA protein binds to UBE2N gene] (PMID 28238834)
- the compound promotes the reaction [RORA protein binds to UBE2S gene] (PMID 28238834)
- the compound promotes the reaction [RORA protein binds to UBE2U gene] (PMID 28238834)
- the compound promotes the reaction [RORA protein binds to UBE2V1 gene] (PMID 28238834)
- the compound promotes the reaction [RORA protein binds to UBE2W gene] (PMID 28238834)
- the compound promotes the reaction [RORA protein binds to UBE2Z gene] (PMID 28238834)
- the compound promotes the reaction [RORA protein binds to UBE3A gene] (PMID 28238834)
- the compound promotes the reaction [RORA protein binds to UBE3B gene] (PMID 28238834)
- the compound promotes the reaction [RORA protein binds to UBFD1 gene] (PMID 28238834)
- the compound promotes the reaction [RORA protein binds to UBL3 gene] (PMID 28238834)
- the compound promotes the reaction [RORA protein binds to UBL7 gene] (PMID 28238834)
- the compound promotes the reaction [RORA protein binds to UBLCP1 gene] (PMID 28238834)
- the compound promotes the reaction [RORA protein binds to UBOX5 gene] (PMID 28238834)
- the compound promotes the reaction [RORA protein binds to UBQLN1 gene] (PMID 28238834)
- the compound promotes the reaction [RORA protein binds to UBR3 gene] (PMID 28238834)
- the compound promotes the reaction [RORA protein binds to UBR4 gene] (PMID 28238834)
- the compound promotes the reaction [RORA protein binds to UBR5 gene] (PMID 28238834)
- the compound promotes the reaction [RORA protein binds to UBXN10 gene] (PMID 28238834)
- the compound promotes the reaction [RORA protein binds to UBXN11 gene] (PMID 28238834)
- the compound promotes the reaction [RORA protein binds to UBXN6 gene] (PMID 28238834)
- the compound promotes the reaction [RORA protein binds to UBXN7 gene] (PMID 28238834)
- the compound promotes the reaction [RORA protein binds to UCHL3 gene] (PMID 28238834)
- the compound promotes the reaction [RORA protein binds to UCK1 gene] (PMID 28238834)
- the compound promotes the reaction [RORA protein binds to UCK2 gene] (PMID 28238834)
- the compound promotes the reaction [RORA protein binds to UCN3 gene] (PMID 28238834)
- the compound promotes the reaction [RORA protein binds to UCP1 gene] (PMID 28238834)
- the compound promotes the reaction [RORA protein binds to UCP3 gene] (PMID 28238834)
- the compound promotes the reaction [RORA protein binds to UCRC gene] (PMID 28238834)
- the compound promotes the reaction [RORA protein binds to UEVLD gene] (PMID 28238834)
- the compound promotes the reaction [RORA protein binds to UGGT2 gene] (PMID 28238834)
- the compound promotes the reaction [RORA protein binds to UGT1A1 gene] (PMID 28238834)
- the compound promotes the reaction [RORA protein binds to UGT1A6 gene] (PMID 28238834)
- the compound promotes the reaction [RORA protein binds to UGT1A8 gene] (PMID 28238834)
- the compound promotes the reaction [RORA protein binds to UGT2A3 gene] (PMID 28238834)
- the compound promotes the reaction [RORA protein binds to UGT2B28 gene] (PMID 28238834)
- the compound promotes the reaction [RORA protein binds to UGT2B7 gene] (PMID 28238834)
- the compound promotes the reaction [RORA protein binds to UGT3A1 gene] (PMID 28238834)
- the compound promotes the reaction [RORA protein binds to UGT3A2 gene] (PMID 28238834)
- the compound promotes the reaction [RORA protein binds to ULK3 gene] (PMID 28238834)
- the compound promotes the reaction [RORA protein binds to UMOD gene] (PMID 28238834)
- the compound promotes the reaction [RORA protein binds to UNC119 gene] (PMID 28238834)
- the compound promotes the reaction [RORA protein binds to UNC13A gene] (PMID 28238834)
- the compound promotes the reaction [RORA protein binds to UNC13B gene] (PMID 28238834)
- the compound promotes the reaction [RORA protein binds to UNC45B gene] (PMID 28238834)
- the compound promotes the reaction [RORA protein binds to UNC50 gene] (PMID 28238834)
- the compound promotes the reaction [RORA protein binds to UNC5A gene] (PMID 28238834)
- the compound promotes the reaction [RORA protein binds to UNC93A gene] (PMID 28238834)
- the compound promotes the reaction [RORA protein binds to UNK gene] (PMID 28238834)
- the compound promotes the reaction [RORA protein binds to UPK1B gene] (PMID 28238834)
- the compound promotes the reaction [RORA protein binds to UPK3A gene] (PMID 28238834)
- the compound promotes the reaction [RORA protein binds to UPP2 gene] (PMID 28238834)
- the compound promotes the reaction [RORA protein binds to UQCR11 gene] (PMID 28238834)
- the compound promotes the reaction [RORA protein binds to UQCRB gene] (PMID 28238834)
- the compound promotes the reaction [RORA protein binds to UQCRQ gene] (PMID 28238834)
- the compound promotes the reaction [RORA protein binds to UROD gene] (PMID 28238834)
- the compound promotes the reaction [RORA protein binds to UROS gene] (PMID 28238834)
- the compound promotes the reaction [RORA protein binds to USF2 gene] (PMID 28238834)
- the compound promotes the reaction [RORA protein binds to USH1C gene] (PMID 28238834)
- the compound promotes the reaction [RORA protein binds to USH2A gene] (PMID 28238834)
- the compound promotes the reaction [RORA protein binds to USP10 gene] (PMID 28238834)
- the compound promotes the reaction [RORA protein binds to USP11 gene] (PMID 28238834)
- the compound promotes the reaction [RORA protein binds to USP13 gene] (PMID 28238834)
- the compound promotes the reaction [RORA protein binds to USP14 gene] (PMID 28238834)
- the compound promotes the reaction [RORA protein binds to USP16 gene] (PMID 28238834)
- the compound promotes the reaction [RORA protein binds to USP1 gene] (PMID 28238834)
- the compound promotes the reaction [RORA protein binds to USP20 gene] (PMID 28238834)
- the compound promotes the reaction [RORA protein binds to USP21 gene] (PMID 28238834)
- the compound promotes the reaction [RORA protein binds to USP24 gene] (PMID 28238834)
- the compound promotes the reaction [RORA protein binds to USP25 gene] (PMID 28238834)
- the compound promotes the reaction [RORA protein binds to USP26 gene] (PMID 28238834)
- the compound promotes the reaction [RORA protein binds to USP27X gene] (PMID 28238834)
- the compound promotes the reaction [RORA protein binds to USP2 gene] (PMID 28238834)
- the compound promotes the reaction [RORA protein binds to USP32 gene] (PMID 28238834)
- the compound promotes the reaction [RORA protein binds to USP33 gene] (PMID 28238834)
- the compound promotes the reaction [RORA protein binds to USP34 gene] (PMID 28238834)
- the compound promotes the reaction [RORA protein binds to USP35 gene] (PMID 28238834)
- the compound promotes the reaction [RORA protein binds to USP39 gene] (PMID 28238834)
- the compound promotes the reaction [RORA protein binds to USP43 gene] (PMID 28238834)
- the compound promotes the reaction [RORA protein binds to USP44 gene] (PMID 28238834)
- the compound promotes the reaction [RORA protein binds to USP45 gene] (PMID 28238834)
- the compound promotes the reaction [RORA protein binds to USP48 gene] (PMID 28238834)
- the compound promotes the reaction [RORA protein binds to USP50 gene] (PMID 28238834)
- the compound promotes the reaction [RORA protein binds to USP53 gene] (PMID 28238834)
- the compound promotes the reaction [RORA protein binds to USP54 gene] (PMID 28238834)
- the compound promotes the reaction [RORA protein binds to USP9X gene] (PMID 28238834)
- the compound promotes the reaction [RORA protein binds to UTP14C gene] (PMID 28238834)
- the compound promotes the reaction [RORA protein binds to UTP15 gene] (PMID 28238834)
- the compound promotes the reaction [RORA protein binds to UTP20 gene] (PMID 28238834)
- the compound promotes the reaction [RORA protein binds to UTS2 gene] (PMID 28238834)
- the compound promotes the reaction [RORA protein binds to UVRAG gene] (PMID 28238834)
- the compound promotes the reaction [RORA protein binds to VAMP3 gene] (PMID 28238834)
- the compound promotes the reaction [RORA protein binds to VAMP4 gene] (PMID 28238834)
- the compound promotes the reaction [RORA protein binds to VAMP5 gene] (PMID 28238834)
- the compound promotes the reaction [RORA protein binds to VANGL1 gene] (PMID 28238834)
- the compound promotes the reaction [RORA protein binds to VAPB gene] (PMID 28238834)
- the compound promotes the reaction [RORA protein binds to VAT1 gene] (PMID 28238834)
- the compound promotes the reaction [RORA protein binds to VAV1 gene] (PMID 28238834)
- the compound promotes the reaction [RORA protein binds to VCAN gene] (PMID 28238834)
- the compound promotes the reaction [RORA protein binds to VCL gene] (PMID 28238834)
- the compound promotes the reaction [RORA protein binds to VCX2 gene] (PMID 28238834)
- the compound promotes the reaction [RORA protein binds to VCX3A gene] (PMID 28238834)
- the compound promotes the reaction [RORA protein binds to VCY1B gene] (PMID 28238834)
- the compound promotes the reaction [RORA protein binds to VCY gene] (PMID 28238834)
- the compound promotes the reaction [RORA protein binds to VDR gene] (PMID 28238834)
- the compound promotes the reaction [RORA protein binds to VEPH1 gene] (PMID 28238834)
- the compound promotes the reaction [RORA protein binds to VEZF1 gene] (PMID 28238834)
- the compound promotes the reaction [RORA protein binds to VIM gene] (PMID 28238834)
- the compound promotes the reaction [RORA protein binds to VLDLR gene] (PMID 28238834)
- the compound promotes the reaction [RORA protein binds to VMP1 gene] (PMID 28238834)
- the compound promotes the reaction [RORA protein binds to VN1R1 gene] (PMID 28238834)
- the compound promotes the reaction [RORA protein binds to VN1R3 gene] (PMID 28238834)
- the compound promotes the reaction [RORA protein binds to VN1R4 gene] (PMID 28238834)
- the compound promotes the reaction [RORA protein binds to VNN2 gene] (PMID 28238834)
- the compound promotes the reaction [RORA protein binds to VPREB1 gene] (PMID 28238834)
- the compound promotes the reaction [RORA protein binds to VPREB3 gene] (PMID 28238834)
- the compound promotes the reaction [RORA protein binds to VPS13A gene] (PMID 28238834)
- the compound promotes the reaction [RORA protein binds to VPS13D gene] (PMID 28238834)
- the compound promotes the reaction [RORA protein binds to VPS16 gene] (PMID 28238834)
- the compound promotes the reaction [RORA protein binds to VPS18 gene] (PMID 28238834)
- the compound promotes the reaction [RORA protein binds to VPS26B gene] (PMID 28238834)
- the compound promotes the reaction [RORA protein binds to VPS35 gene] (PMID 28238834)
- the compound promotes the reaction [RORA protein binds to VPS37A gene] (PMID 28238834)
- the compound promotes the reaction [RORA protein binds to VPS37B gene] (PMID 28238834)
- the compound promotes the reaction [RORA protein binds to VPS37C gene] (PMID 28238834)
- the compound promotes the reaction [RORA protein binds to VPS39 gene] (PMID 28238834)
- the compound promotes the reaction [RORA protein binds to VPS41 gene] (PMID 28238834)
- the compound promotes the reaction [RORA protein binds to VPS45 gene] (PMID 28238834)
- the compound promotes the reaction [RORA protein binds to VPS4B gene] (PMID 28238834)
- the compound promotes the reaction [RORA protein binds to VPS54 gene] (PMID 28238834)
- the compound promotes the reaction [RORA protein binds to VRK1 gene] (PMID 28238834)
- the compound promotes the reaction [RORA protein binds to VRK2 gene] (PMID 28238834)
- the compound promotes the reaction [RORA protein binds to VRK3 gene] (PMID 28238834)
- the compound promotes the reaction [RORA protein binds to VSIG1 gene] (PMID 28238834)
- the compound promotes the reaction [RORA protein binds to VSIG2 gene] (PMID 28238834)
- the compound promotes the reaction [RORA protein binds to VSIG4 gene] (PMID 28238834)
- the compound promotes the reaction [RORA protein binds to VSIG8 gene] (PMID 28238834)
- the compound promotes the reaction [RORA protein binds to VSNL1 gene] (PMID 28238834)
- the compound promotes the reaction [RORA protein binds to VSX2 gene] (PMID 28238834)
- the compound promotes the reaction [RORA protein binds to VTN gene] (PMID 28238834)
- the compound promotes the reaction [RORA protein binds to VWA2 gene] (PMID 28238834)
- the compound promotes the reaction [RORA protein binds to VWA5A gene] (PMID 28238834)
- the compound promotes the reaction [RORA protein binds to VWC2 gene] (PMID 28238834)
- the compound promotes the reaction [RORA protein binds to VWF gene] (PMID 28238834)
- the compound promotes the reaction [RORA protein binds to WAC gene] (PMID 28238834)
- the compound promotes the reaction [RORA protein binds to WAPAL gene] (PMID 28238834)
- the compound promotes the reaction [RORA protein binds to WASF1 gene] (PMID 28238834)
- the compound promotes the reaction [RORA protein binds to WASF2 gene] (PMID 28238834)
- the compound promotes the reaction [RORA protein binds to WASF3 gene] (PMID 28238834)
- the compound promotes the reaction [RORA protein binds to WBP11 gene] (PMID 28238834)
- the compound promotes the reaction [RORA protein binds to WBP2NL gene] (PMID 28238834)
- the compound promotes the reaction [RORA protein binds to WDFY3 gene] (PMID 28238834)
- the compound promotes the reaction [RORA protein binds to WDFY4 gene] (PMID 28238834)
- the compound promotes the reaction [RORA protein binds to WDHD1 gene] (PMID 28238834)
- the compound promotes the reaction [RORA protein binds to WDR12 gene] (PMID 28238834)
- the compound promotes the reaction [RORA protein binds to WDR17 gene] (PMID 28238834)
- the compound promotes the reaction [RORA protein binds to WDR1 gene] (PMID 28238834)
- the compound promotes the reaction [RORA protein binds to WDR26 gene] (PMID 28238834)
- the compound promotes the reaction [RORA protein binds to WDR27 gene] (PMID 28238834)
- the compound promotes the reaction [RORA protein binds to WDR31 gene] (PMID 28238834)
- the compound promotes the reaction [RORA protein binds to WDR35 gene] (PMID 28238834)
- the compound promotes the reaction [RORA protein binds to WDR3 gene] (PMID 28238834)
- the compound promotes the reaction [RORA protein binds to WDR44 gene] (PMID 28238834)
- the compound promotes the reaction [RORA protein binds to WDR45 gene] (PMID 28238834)
- the compound promotes the reaction [RORA protein binds to WDR55 gene] (PMID 28238834)
- the compound promotes the reaction [RORA protein binds to WDR59 gene] (PMID 28238834)
- the compound promotes the reaction [RORA protein binds to WDR5B gene] (PMID 28238834)
- the compound promotes the reaction [RORA protein binds to WDR62 gene] (PMID 28238834)
- the compound promotes the reaction [RORA protein binds to WDR64 gene] (PMID 28238834)
- the compound promotes the reaction [RORA protein binds to WDR6 gene] (PMID 28238834)
- the compound promotes the reaction [RORA protein binds to WDR75 gene] (PMID 28238834)
- the compound promotes the reaction [RORA protein binds to WDR76 gene] (PMID 28238834)
- the compound promotes the reaction [RORA protein binds to WDR77 gene] (PMID 28238834)
- the compound promotes the reaction [RORA protein binds to WDR87 gene] (PMID 28238834)
- the compound promotes the reaction [RORA protein binds to WDTC1 gene] (PMID 28238834)
- the compound promotes the reaction [RORA protein binds to WFDC10A gene] (PMID 28238834)
- the compound promotes the reaction [RORA protein binds to WFDC11 gene] (PMID 28238834)
- the compound promotes the reaction [RORA protein binds to WFDC12 gene] (PMID 28238834)
- the compound promotes the reaction [RORA protein binds to WFDC1 gene] (PMID 28238834)
- the compound promotes the reaction [RORA protein binds to WFDC2 gene] (PMID 28238834)
- the compound promotes the reaction [RORA protein binds to WFDC3 gene] (PMID 28238834)
- the compound promotes the reaction [RORA protein binds to WFDC5 gene] (PMID 28238834)
- the compound promotes the reaction [RORA protein binds to WFDC6 gene] (PMID 28238834)
- the compound promotes the reaction [RORA protein binds to WFDC9 gene] (PMID 28238834)
- the compound promotes the reaction [RORA protein binds to WFIKKN2 gene] (PMID 28238834)
- the compound promotes the reaction [RORA protein binds to WFS1 gene] (PMID 28238834)
- the compound promotes the reaction [RORA protein binds to WHR1 gene] (PMID 28238834)
- the compound promotes the reaction [RORA protein binds to WHRN gene] (PMID 28238834)
- the compound promotes the reaction [RORA protein binds to WHSC1 gene] (PMID 28238834)
- the compound promotes the reaction [RORA protein binds to WIPF1 gene] (PMID 28238834)
- the compound promotes the reaction [RORA protein binds to WIPI1 gene] (PMID 28238834)
- the compound promotes the reaction [RORA protein binds to WIPI2 gene] (PMID 28238834)
- the compound promotes the reaction [RORA protein binds to WISP2 gene] (PMID 28238834)
- the compound promotes the reaction [RORA protein binds to WNK1 gene] (PMID 28238834)
- the compound promotes the reaction [RORA protein binds to WNK3 gene] (PMID 28238834)
- the compound promotes the reaction [RORA protein binds to WNT16 gene] (PMID 28238834)

Compound: CGP 52608 (MeSH C092451)
